Automatic matches of the figure's words to Homo sapiens gene names (unchecked): NPS, ORAI1, TRPC5, FAS, BAX, ATM, ATR, CTNNB1, MTOR, EGFR, ICAM1

Caption: Mechanisms of flavonoid-loaded nanocarriers targeting cancer signaling pathways. Nanocarriers enhance the targeting delivery of flavonoids to specific sites via passive and active mechanisms. Passive targeting utilizes the EPR effect, while active targeting engages receptor-mediated endocytosis. The uptake of isorhamnetin by cancer cells interferes with crucial signaling pathways related to cell proliferation, angiogenesis, metastasis, and apoptosis, thus producing anticancer effects [62,96,144,166,229,269,275,276,277]. The arrows ‘↑’ and ‘↓’ represent activation and suppression, respectively
Paper: Isorhamnetin: Reviewing Recent Developments in Anticancer Mechanisms and Nanoformulation-Driven Delivery. Juie Nahushkumar Rana, et al. Int J Mol Sci. 2025 Aug;26(15). PMC12347436, F13
Pathway figure: Flavonoid-loaded nanocarriers targeting cancer signaling pathways
